Organism: Homo sapiens

Complexes listed under this subunit:
- FXN x12, ISCU x12, [this subunit] x12 [PDB; PDB:5kz5]
- Nfs1p/Isd11p complex: LYRM4, [this subunit] [Compleat; PMID 16341090]
- Mitochondrial Fe-S Cluster Assembly Complex: FXN x2, ISCU x2, LYRM4 x2, [this subunit] x2 [PDB, SIGNOR; PDB:6nzu]

Subunit: NFS1